Increase, Oxidative Stress leads to Unfolded Protein Response
Key event relationship 3311, AOP-Wiki
Upstream event: Increase, Oxidative Stress
Downstream event: Unfolded Protein Response

Part of:
- CYP2E1 activation and formation of protein adducts leading to neurodegeneration (AOP 260)

Description:
With the increasing ROS concentration and the accumulation of unfolded proteins an UPR is triggered in the ER. This is a defence mechanism in a cell, which starts with ER stress when there is an overload of ROS. At low level the activation of PERK in the UPR can prevent further oxidative stress. In several neurodegenerative diseases ER stress was reported. The exact mechanism and the link between ROS and UPR is not completely understood.

Weight of evidence:
Several studies are performed to link oxidative stress with the UPR. Hayashi et al. showed that ROS, and specifically superoxide, plays a role in inducing ER stress by the UPR. Overexpression of SOD1, an antioxidant, reduces the induction of ATF-4 and CHOP, which are proteins released during UPR. Measurement were performed during ischemic brain injury. Chen et al. looked at the effect of ethanol on ER stress in neuron cells. Ethanol induces ROS formation by CYP2E1 activation, when antioxidant N-acetyl-L-cysteine (NAC) or GSH scavenged the production of ROS there an elimination of the expression of ER markers. Another possibility of ROS generating UPR is the interference of ROS with the folding of proteins in the ER. ROS can stimulate unfolded proteins to transform into misfolding proteins, or inactivate PDI/ERO1 which are responsible for the oxidation of unfolded proteins. Research on steatosis in the liver cells by Tsedensodnom et al. showed that after only after 2 hours of ethanol exposure a UPR response already can be measured. mRNAs levels of Bip, grp94 and dnajc3 were detected, which are known ER stress chaperones. Another pathway of inducing ER stress by UPR is that ROS can cause mitochondrial dysfunction. Cigarette smoke extract in retinal pigmented epithelial leads to accumulation of H2O2 in the mitochondria, which resulted in higher expression of UPR sensors.

Biological plausibility:
There is a link between oxidative stress and the unfolded protein response, but the mechanism is not well understood.

Uncertainties and inconsistencies:
The UPR and ER stress can produce ROS by itself, so inducing a cell with a toxicant can also directly lead to ER stress. Time measurements are important to find out which event occurs first. Also the overall mechanism of this KER is not exactly known.

References:
Yang, F. & Luo, J. Endoplasmic reticulum stress and ethanol neurotoxicity. Biomolecules 5, 2538–2553 (2015).
Oakes, S. A. & Papa, F. R. The Role of Endoplasmic Reticulum Stress in Human Pathology. Annu. Rev. Pathol. Mech. Dis. 10, 173–194 (2015).
Ramirez-Alvarado, M., Kelly, J. W. & Dobson, C. M. Protein Misfolding Diseases: Current and Emerging Principles and Therapies. Protein Misfolding Diseases: Current and Emerging Principles and Therapies (2010). doi:10.1002/9780470572702
Hayashi, T. et al. Damage to the endoplasmic reticulum and activation of apoptotic machinery by oxidative stress in ischemic neurons. J. Cereb. Blood Flow Metab. 25, 41–53 (2005).
Chen, G. et al. Ethanol promotes endoplasmic reticulum stress-induced neuronal death: Involvement of oxidative stress. J. Neurosci. Res. 86, 937–946 (2008).
Tsedensodnom, O., Vacaru, A. M., Howarth, D. L., Yin, C. & Sadler, K. C. Ethanol metabolism and oxidative stress are required for unfolded protein response activation and steatosis in zebrafish with alcoholic liver disease. Dis. Model. Mech. 6, 1213–1226 (2013).
Cano, M. et al. Oxidative stress induces mitochondrial dysfunction and a protective unfolded protein response in RPE cells. Free Radic. Biol. Med. 69, 1–14 (2014).